The elements of the cAMP signal transduction pathway identified in E
Uncovering the Cyclic AMP Signaling Pathway of the Protozoan Parasite Entamoeba histolytica and Understanding Its Role in Phagocytosis. Shalini Agarwal, et al. Front Cell Infect Microbiol. 2020;10:566726. PMC7546249, F4

Schematic overview of the elements of the cAMP signal transduction pathway identified in E. histolytica. The diagram depicts the pathway components involving cAMP activation, formation/degradation, and downstream effector proteins important for cAMP signaling. GPCR, G-protein-coupled receptors; heterotrimeric G-proteins, Gα, Gβ, and Gγ subunits; Gs, stimulatory G-protein; Gq, G-protein subunit that activates phospholipase C; tmAC, transmembrane adenylate cyclase; sAC, soluble adenylate cyclase; cAMP, cyclic AMP; CAP, adenylate cyclase-associated protein; CA, carbonic anhydrase; FK, forskolin; PDE, phosphodiesterase; PKA, protein kinase A; EPAC, exchange protein activated by cAMP; AKAP, A-kinase anchoring proteins; Rap-GTP, GTP-binding Ras-related protein; H-89, inhibitor of PKA; ESI-09, inhibitor of EPAC; CaBPs, calcium-binding proteins.
